Caption: Schematic theories of the intracellular mechanism and function of Ii and Ii-fur. (A) 1) After adenoviral infection, the Ii–Ag trimer (because of the Ii trimerization domain) is either transported to the endosomes through the ESS (1–17 first peptides), where the Ii–Ag complex will be degraded due to low pH. The presence of the complex in the endosomes increases the chances of the fused Ag peptides to be presented on MHCII and, therefore, enhances the CD4+response to the Ag. This is called direct presentation. 2) The indirect presentation is due to the fact that Ii–Ag complex is also sorted to the TGN and will be presented on the surface of the cell, where it will be available for reuptake in the endosomes thanks to the ESS and follow the same route as the direct pathway from there. 3) Ii also increases MHCI presentation; however, the mechanism is not yet known. (B) After infection of the cells with the adenovirus inserted with Ii-fur adjuvant, as seen with the Ii, it can be transported either directly to the endosomes or through the TGN. 1) If it is directly transported to the endosomes, the direct pathway for increased MHCII should be conserved. 2) However, when the Ii is transported to the Golgi, the furin protease will be active and cleave the fur inserted in the complex prior to the trimerization domain. A cleaved protein in the Golgi will be sorted to the plasma membrane for secretion, and therefore a trimerized Ag fused to a part of Ii will be transported to the extracellular compartment to be secreted out of the cell. This will increase the accessibility of our Ag to both CD4+ T cells and B cells while retaining partly MHCII loading enhancement through the direct pathway and 3) similar to the Ii adjuvant, potential MHCI loading enhancement.
Paper: Modified MHC Class II–Associated Invariant Chain Induces Increased Antibody Responses against Plasmodium falciparum Antigens after Adenoviral Vaccination. Cyrielle Fougeroux, et al. J Immunol. 2019 Apr 15;202(8):2320-2331. PMC6452028, F1
Pathway figure: Schematic theories of the intracellular mechanism and function of Ii and Ii-fur
